MNXR189998: alpha-N-acetylneuraminate alpha-2,8-sialyltransferase

Reaction: CMP + a ganglioside GT1b (d18:1(4E)) = CMP-N-acetyl-beta-neuraminate + N-Acetylneuraminyl-D-galactosyl-N-acetyl-D-galactosaminyl-(N-acetylneuraminyl)-D-galactosyl-D-glucosylceramide
Not balanced or not checked.
Compounds:
- CMP (MNXM1103302; chebi:60377), C9H12N3O8P, charge -2, SMILES NC1=NC(=O)N([C@@H]2O[C@H](COP(=O)([O-])[O-])[C@@H](O)[C@H]2O)C=C1
- a ganglioside GT1b (d18:1(4E)) (MNXM732820; chebi:78452), C78H127N5O47*, charge -3, SMILES [*]C(=O)N[C@@H](CO[C@@H]1O[C@H](CO)[C@@H](O[C@@H]2O[C@H](CO)[C@H](O[C@@H]3O[C@H](CO)[C@H](O)[C@H](O[C@@H]4O[C@H](CO)[C@H](O)[C@H](O[C@]5(C(=O)[O-])C[C@H](O)[C@@H](NC(C)=O)[C@H]([C@H](O)[C@H](O)CO)O5)[C@H]4O)[C@H]3NC(C)=O)[C@H](O[C@]3(C(=O)[O-])C[C@H](O)[C@@H](NC(C)=O)[C@H]([C@H](O)[C@@H](CO)O[C@]4(C(=O)[O-])C[C@H](O)[C@@H](NC(C)=O)[C@H]([C@H](O)[C@H](O)CO)O4)O3)[C@H]2O)[C@H](O)[C@H]1O)[C@H](O)/C=C/CCCCCCCCCCCCC
- CMP-N-acetyl-beta-neuraminate (MNXM1103953; chebi:57812), C20H29N4O16P, charge -2, SMILES CC(=O)N[C@H]1[C@H]([C@H](O)[C@H](O)CO)O[C@](OP(=O)([O-])OC[C@H]2O[C@@H](N3C=CC(N)=NC3=O)[C@H](O)[C@@H]2O)(C(=O)[O-])C[C@@H]1O
- N-Acetylneuraminyl-D-galactosyl-N-acetyl-D-galactosaminyl-(N-acetylneuraminyl)-D-galactosyl-D-glucosylceramide (MNXM1104026; keggC:C04927), C67H113N4O39*, charge 0, SMILES [*]C(=O)N[C@@H](CO[C@@H]1O[C@H](CO)[C@@H](O[C@@H]2O[C@H](CO)[C@H](O[C@@H]3O[C@H](CO)[C@H](O)[C@H](O[C@@H]4O[C@H](CO)[C@H](O)[C@H](O[C@]5(C(=O)O)C[C@H](O)[C@@H](NC(C)=O)[C@H]([C@H](O)[C@H](O)CO)O5)[C@H]4O)[C@H]3NC(C)=O)[C@H](O[C@]3(C(=O)O)C[C@H](O)[C@@H](NC(C)=O)[C@H]([C@H](O)[C@H](O)CO)O3)[C@H]2O)[C@H](O)[C@H]1O)[C@H](O)/C=C/CCCCCCCCCCCCC
EC numbers: 2.4.3.8 (alpha-N-acetylneuraminate alpha-2,8-sialyltransferase)

The same reaction in each source database:
- KEGG R04661: CMP-N-acetylneuraminate + N-Acetylneuraminyl-D-galactosyl-N-acetyl-D-galactosaminyl-(N-acetylneuraminyl)-D-galactosyl-D-glucosylceramide <=> CMP + GT1b
